Organism: Rattus norvegicus
Source: iPTMnet
Note: the organism is that of the substrates

Substrates (phosphorylation sites) (1):
- Myl9 (myosin light chain 9): S20 (UniProt); PMID 8702756

Enzyme: CIT
